Pathway figure: Pathway convergence of proteins encoded by both ASD DMRs
Paper: Placental DNA methylation levels at CYP2E1 and IRS2 are associated with child outcome in a prospective autism study. Yihui Zhu, et al. Hum Mol Genet. 2019 Aug 15;28(16):2659-2674. PMC6687952, F7
Text mining of the figure suggests these Homo sapiens genes: IGF1R, IRS2, JAK2, GRB2, MTOR, CYP2E1, BAD

Caption: Potential pathway convergence of proteins encoded by both ASD DMRs. IRS2 interacts with transmembrane protein IGF1R at the intracellular membrane, resulting in activation of the PI3K/AKT/mTOR and MAPK signaling pathways involved in protein synthesis, cell proliferation and gene expression (). An AKT-mediated ubiquitin pathway leads to de novo DNA methylation changes by DNMT (). IRS2 also interacts with cytokine and hormone receptors and induces JAK2/STAT3 signaling (,). STAT activation leads to CYP2E1 localization at the endoplasmic reticulum, changing cellular metabolism ().
